# Prostaglandin E1
Organism: Homo sapiens

Receptors in cell-cell communication lists:
ACKR3 (Atypical chemokine receptor 3): listed by MetaLinksDB; metabolite binding; score 271
ADORA1 (Adenosine receptor A1): listed by MetaLinksDB; metabolite binding; score 271
ADORA2A (Adenosine receptor A2a): listed by MetaLinksDB; metabolite binding; score 271
ADORA2B (Adenosine receptor A2b): listed by MetaLinksDB; metabolite binding; score 271
ADRA1A (Alpha-1A adrenergic receptor): listed by MetaLinksDB; metabolite binding; score 271
ADRA1B (Alpha-1B adrenergic receptor): listed by MetaLinksDB; metabolite binding; score 271
ADRA1D (Alpha-1D adrenergic receptor): listed by MetaLinksDB; metabolite binding; score 271
ADRA2A (Alpha-2A adrenergic receptor): listed by MetaLinksDB; metabolite binding; score 271
ADRA2C (Alpha-2C adrenergic receptor): listed by MetaLinksDB; metabolite binding; score 271
ADRB1 (Beta-1 adrenergic receptor): listed by MetaLinksDB; metabolite binding; score 381
ADRB2 (Beta-2 adrenergic receptor): listed by MetaLinksDB; metabolite binding; score 838
ADRB3 (Beta-3 adrenergic receptor): listed by MetaLinksDB; metabolite binding; score 381
AGTR1 (Type-1 angiotensin II receptor): listed by MetaLinksDB; metabolite binding; score 271
AGTR2 (Type-2 angiotensin II receptor): listed by MetaLinksDB; metabolite binding; score 271
APLNR (Apelin receptor): listed by MetaLinksDB; metabolite binding; score 271
AVPR1A (Vasopressin V1a receptor): listed by MetaLinksDB; metabolite binding; score 271
AVPR1B (Vasopressin V1b receptor): listed by MetaLinksDB; metabolite binding; score 271
AVPR2 (Vasopressin V2 receptor): listed by MetaLinksDB; metabolite binding; score 271
BDKRB1 (B1 bradykinin receptor): listed by MetaLinksDB; metabolite binding; score 271
BRS3 (Bombesin receptor subtype-3): listed by MetaLinksDB; metabolite binding; score 271
CATSPER1 (Cation channel sperm-associated protein 1): listed by MetaLinksDB; metabolite activation
CATSPER2 (Cation channel sperm-associated protein 2): listed by MetaLinksDB; metabolite activation
CATSPER3 (Cation channel sperm-associated protein 3): listed by MetaLinksDB; metabolite activation
CATSPER4 (Cation channel sperm-associated protein 4): listed by MetaLinksDB; metabolite activation
CCKAR (Cholecystokinin receptor type A): listed by MetaLinksDB; metabolite binding; score 271
CCKBR (Gastrin/cholecystokinin type B receptor): listed by MetaLinksDB; metabolite binding; score 271
CCR1 (C-C chemokine receptor type 1): listed by MetaLinksDB; metabolite binding; score 271
CCR3 (C-C chemokine receptor type 3): listed by MetaLinksDB; metabolite binding; score 271
CCR4 (C-C chemokine receptor type 4): listed by MetaLinksDB; metabolite binding; score 271
CCR5 (C-C chemokine receptor type 5): listed by MetaLinksDB; metabolite binding; score 271
CCR9 (C-C chemokine receptor type 9): listed by MetaLinksDB; metabolite binding; score 271
CNR1 (Cannabinoid receptor 1): listed by MetaLinksDB; metabolite binding; score 271
CNR2 (Cannabinoid receptor 2): listed by MetaLinksDB; metabolite binding; score 271
CXCR4 (C-X-C chemokine receptor type 4): listed by MetaLinksDB; metabolite binding; score 271
CXCR6 (C-X-C chemokine receptor type 6): listed by MetaLinksDB; metabolite binding; score 271
DRD2 (Dopamine receptor D2): listed by MetaLinksDB; metabolite binding; score 271
DRD3 (Dopamine receptor D3): listed by MetaLinksDB; metabolite binding; score 271
DRD4 (Dopamine receptor D4): listed by MetaLinksDB; metabolite binding; score 271
DRD5 (Dopamine receptor D5): listed by MetaLinksDB; metabolite binding; score 271
EDNRA (Endothelin-1 receptor): listed by MetaLinksDB; metabolite binding; score 271
EDNRB (Endothelin receptor type B): listed by MetaLinksDB; metabolite binding; score 418
FFAR4 (Free fatty acid receptor 4): listed by MetaLinksDB; metabolite binding; score 271
GALR1 (Galanin receptor type 1): listed by MetaLinksDB; metabolite binding; score 271
GALR2 (Galanin receptor type 2): listed by MetaLinksDB; metabolite binding; score 271
GALR3 (Galanin receptor type 3): listed by MetaLinksDB; metabolite binding; score 271
GHSR (Growth hormone secretagogue receptor type 1): listed by MetaLinksDB; metabolite binding; score 271
GNRHR (Gonadotropin-releasing hormone receptor): listed by MetaLinksDB; metabolite binding; score 271
GPR119 (Glucose-dependent insulinotropic receptor): listed by MetaLinksDB; metabolite binding; score 271
GPR12 (G protein-coupled receptor 12): listed by MetaLinksDB; metabolite binding; score 271
GPR135 (G protein-coupled receptor 135): listed by MetaLinksDB; metabolite binding; score 271
GPR139 (Probable G protein-coupled receptor 139): listed by MetaLinksDB; metabolite binding; score 271
GPR142 (G protein-coupled receptor 142): listed by MetaLinksDB; metabolite binding; score 271
GPR148 (Probable G protein-coupled receptor 148): listed by MetaLinksDB; metabolite binding; score 271
GPR150 (Probable G protein-coupled receptor 150): listed by MetaLinksDB; metabolite binding; score 271
GPR151 (G protein-coupled receptor 151): listed by MetaLinksDB; metabolite binding; score 271
GPR173 (Probable G protein-coupled receptor 173): listed by MetaLinksDB; metabolite binding; score 271
GPR176 (G protein-coupled receptor 176): listed by MetaLinksDB; metabolite binding; score 271
GPR19 (Probable G protein-coupled receptor 19): listed by MetaLinksDB; metabolite binding; score 271
GPR22 (G protein-coupled receptor 22): listed by MetaLinksDB; metabolite binding; score 271
GPR26 (G protein-coupled receptor 26): listed by MetaLinksDB; metabolite binding; score 271
GPR27 (Probable G protein-coupled receptor 27): listed by MetaLinksDB; metabolite binding; score 271
GPR3 (G protein-coupled receptor 3): listed by MetaLinksDB; metabolite binding; score 271
GPR37 (Prosaposin receptor GPR37): listed by MetaLinksDB; metabolite binding; score 271
GPR37L1 (G protein-coupled receptor 37-like 1): listed by MetaLinksDB; metabolite binding; score 271
GPR39 (G protein-coupled receptor 39): listed by MetaLinksDB; metabolite binding; score 271
GPR45 (Probable G protein-coupled receptor 45): listed by MetaLinksDB; metabolite binding; score 271
GPR52 (G protein-coupled receptor 52): listed by MetaLinksDB; metabolite binding; score 271
GPR6 (G protein-coupled receptor 6): listed by MetaLinksDB; metabolite binding; score 271
GPR61 (G protein-coupled receptor 61): listed by MetaLinksDB; metabolite binding; score 271
GPR62 (G protein-coupled receptor 62): listed by MetaLinksDB; metabolite binding; score 271
GPR63 (Probable G protein-coupled receptor 63): listed by MetaLinksDB; metabolite binding; score 271
GPR65 (G protein-coupled receptor 65): listed by MetaLinksDB; metabolite binding; score 271
GPR78 (G protein-coupled receptor 78): listed by MetaLinksDB; metabolite binding; score 271
GPR83 (G protein-coupled receptor 83): listed by MetaLinksDB; metabolite binding; score 271
GPR84 (G protein-coupled receptor 84): listed by MetaLinksDB; metabolite binding; score 271
GPR85 (Probable G protein-coupled receptor 85): listed by MetaLinksDB; metabolite binding; score 271
GPR88 (G protein-coupled receptor 88): listed by MetaLinksDB; metabolite binding; score 271
GRPR (Gastrin-releasing peptide receptor): listed by MetaLinksDB; metabolite binding; score 271
HCRTR1 (Orexin/Hypocretin receptor type 1): listed by MetaLinksDB; metabolite binding; score 271
HCRTR2 (Orexin receptor type 2): listed by MetaLinksDB; metabolite binding; score 271
HRH2 (Histamine H2 receptor): listed by MetaLinksDB; metabolite binding; score 351
HRH3 (Histamine H3 receptor): listed by MetaLinksDB; metabolite binding; score 271
HRH4 (Histamine H4 receptor): listed by MetaLinksDB; metabolite binding; score 271
HTR1A (5-hydroxytryptamine receptor 1A): listed by MetaLinksDB; metabolite binding; score 271
HTR1B (5-hydroxytryptamine receptor 1B): listed by MetaLinksDB; metabolite binding; score 271
HTR1E (5-hydroxytryptamine receptor 1E): listed by MetaLinksDB; metabolite binding; score 271
HTR1F (5-hydroxytryptamine receptor 1F): listed by MetaLinksDB; metabolite binding; score 271
HTR2B (5-hydroxytryptamine receptor 2B): listed by MetaLinksDB; metabolite binding; score 271
HTR2C (5-hydroxytryptamine receptor 2C): listed by MetaLinksDB; metabolite binding; score 271
HTR4 (5-hydroxytryptamine receptor 4): listed by MetaLinksDB; metabolite binding; score 271
HTR5A (5-hydroxytryptamine receptor 5A): listed by MetaLinksDB; metabolite binding; score 271
HTR6 (5-hydroxytryptamine receptor 6): listed by MetaLinksDB; metabolite binding; score 271
HTR7 (5-hydroxytryptamine receptor 7): listed by MetaLinksDB; metabolite binding; score 407
KISS1R (KiSS-1 receptor): listed by MetaLinksDB; metabolite binding; score 271
LPAR1 (Lysophosphatidic acid receptor 1): listed by MetaLinksDB; metabolite binding; score 271
LPAR2 (Lysophosphatidic acid receptor 2): listed by MetaLinksDB; metabolite binding; score 271
LPAR3 (Lysophosphatidic acid receptor 3): listed by MetaLinksDB; metabolite binding; score 271
LTB4R (Leukotriene B4 receptor 1): listed by MetaLinksDB; metabolite binding; score 271
LTB4R2 (Leukotriene B4 receptor 2): listed by MetaLinksDB; metabolite binding; score 271
MC1R (Melanocyte-stimulating hormone receptor): listed by MetaLinksDB; metabolite binding; score 271
MC2R (Adrenocorticotropic hormone receptor): listed by MetaLinksDB; metabolite binding; score 271
MC3R (Melanocortin receptor 3): listed by MetaLinksDB; metabolite binding; score 271
MC4R (Melanocortin receptor 4): listed by MetaLinksDB; metabolite binding; score 271
MC5R (Melanocortin receptor 5): listed by MetaLinksDB; metabolite binding; score 271
MCHR1 (Melanin-concentrating hormone receptor 1): listed by MetaLinksDB; metabolite binding; score 271
MCHR2 (Melanin-concentrating hormone receptor 2): listed by MetaLinksDB; metabolite binding; score 271
MLNR (Motilin receptor): listed by MetaLinksDB; metabolite binding; score 271
NMBR (Neuromedin-B receptor): listed by MetaLinksDB; metabolite binding; score 271
NMUR1 (Neuromedin-U receptor 1): listed by MetaLinksDB; metabolite binding; score 271
NMUR2 (Neuromedin-U receptor 2): listed by MetaLinksDB; metabolite binding; score 271
NPBWR2 (Neuropeptides B/W receptor type 2): listed by MetaLinksDB; metabolite binding; score 271
NPFFR1 (Neuropeptide FF receptor 1): listed by MetaLinksDB; metabolite binding; score 271
NPFFR2 (Neuropeptide FF receptor 2): listed by MetaLinksDB; metabolite binding; score 271
NPSR1 (Neuropeptide S receptor): listed by MetaLinksDB; metabolite binding; score 271
NPY1R (Neuropeptide Y receptor type 1): listed by MetaLinksDB; metabolite binding; score 271
NPY2R (Neuropeptide Y receptor type 2): listed by MetaLinksDB; metabolite binding; score 271
NPY4R (Neuropeptide Y receptor type 4): listed by MetaLinksDB; metabolite binding; score 271
NPY5R (Neuropeptide Y receptor type 5): listed by MetaLinksDB; metabolite binding; score 271
NTSR1 (Neurotensin receptor type 1): listed by MetaLinksDB; metabolite binding; score 271
NTSR2 (Neurotensin receptor type 2): listed by MetaLinksDB; metabolite binding; score 271
OPN1LW (Long-wave-sensitive opsin 1): listed by MetaLinksDB; metabolite binding; score 271
OPN1SW (Short-wave-sensitive opsin 1): listed by MetaLinksDB; metabolite binding; score 271
OPN3 (Opsin-3): listed by MetaLinksDB; metabolite binding; score 271
OPN4 (Melanopsin): listed by MetaLinksDB; metabolite binding; score 271
OPN5 (Opsin-5): listed by MetaLinksDB; metabolite binding; score 271
OPRD1 (Delta-type opioid receptor): listed by MetaLinksDB; metabolite binding; score 271
OPRK1 (Kappa-type opioid receptor): listed by MetaLinksDB; metabolite binding; score 271
OPRL1 (Nociceptin receptor): listed by MetaLinksDB; metabolite binding; score 349
OPRM1 (Mu-type opioid receptor): listed by MetaLinksDB; metabolite binding; score 397
OXTR (Oxytocin receptor): listed by MetaLinksDB; metabolite binding; score 271
PRLHR (Prolactin-releasing peptide receptor): listed by MetaLinksDB; metabolite binding; score 271
PROKR1 (Prokineticin receptor 1): listed by MetaLinksDB; metabolite binding; score 271
PROKR2 (Prokineticin receptor 2): listed by MetaLinksDB; metabolite binding; score 271
PTGDR (Prostaglandin D2 receptor): listed by MetaLinksDB; metabolite activation; metabolite binding; score 355
PTGER1 (Prostaglandin E2 receptor EP1 subtype): listed by MetaLinksDB; metabolite activation; metabolite binding; score 978
PTGER2 (Prostaglandin E2 receptor EP2 subtype): listed by MetaLinksDB; metabolite binding; score 942; metabolite inhibition; metabolite activation
PTGER3 (Prostaglandin E2 receptor EP3 subtype): listed by MetaLinksDB; metabolite binding; score 804
PTGER4 (Prostaglandin E2 receptor EP4 subtype): listed by MetaLinksDB; metabolite activation; metabolite binding; score 821
PTGFR (Prostaglandin F2-alpha receptor): listed by MetaLinksDB; metabolite binding; score 271
PTGIR (Prostacyclin receptor): listed by MetaLinksDB; metabolite activation; metabolite binding; score 827
QRFPR (Pyroglutamylated RF-amide peptide receptor): listed by MetaLinksDB; metabolite binding; score 271
RHO (Rhodopsin): listed by MetaLinksDB; metabolite binding; score 271
RXFP3 (Relaxin-3 receptor 1): listed by MetaLinksDB; metabolite binding; score 271
RXFP4 (Relaxin-3 receptor 2): listed by MetaLinksDB; metabolite binding; score 271
SSTR1 (Somatostatin receptor type 1): listed by MetaLinksDB; metabolite binding; score 271
SSTR2 (Somatostatin receptor type 2): listed by MetaLinksDB; metabolite binding; score 271
SSTR4 (Somatostatin receptor type 4): listed by MetaLinksDB; metabolite binding; score 271
SSTR5 (Somatostatin receptor type 5): listed by MetaLinksDB; metabolite binding; score 271
TAAR1 (Trace amine-associated receptor 1): listed by MetaLinksDB; metabolite binding; score 271
TAAR2 (Trace amine-associated receptor 2): listed by MetaLinksDB; metabolite binding; score 271
TAAR5 (Trace amine-associated receptor 5): listed by MetaLinksDB; metabolite binding; score 271
TAAR6 (Trace amine-associated receptor 6): listed by MetaLinksDB; metabolite binding; score 271
TAAR8 (Trace amine-associated receptor 8): listed by MetaLinksDB; metabolite binding; score 271
TBXA2R (Thromboxane A2 receptor): listed by MetaLinksDB; metabolite binding; score 640
TRHR (Thyrotropin-releasing hormone receptor): listed by MetaLinksDB; metabolite binding; score 271
UTS2R (Urotensin-2 receptor): listed by MetaLinksDB; metabolite binding; score 271